iEC1356_Bl21DE3: Glycerophospholipid metabolism (part 1 of 2)
Organism: Escherichia coli BL21(DE3)
248 reactions and 26 genes.
The model file names no subsystems; reactions are grouped by the subsystem or pathway that their identifiers have in BiGG, VMH, KEGG or MetaCyc, so a group may be only a fragment of its pathway.

1. Acyl-(acyl carrier protein):phosphate acyltransferase (C12:0)
   Dodecanoyl-ACP (n-C12:0ACP) + H+ + Phosphate -> Acyl carrier protein + Dodecanoly-phosphate (n-C12:0)  (cytosol)
   Genes: ECD_RS05810 and ECD_RS05790

2. Acyl-phosphate:glycerol-3-phosphate acyltransferase (C12:0)
   Dodecanoly-phosphate (n-C12:0) + Glycerol 3-phosphate -> 1-dodecanoyl-sn-glycerol 3-phosphate + H+ + Phosphate  (cytosol)
   Genes: ECD_RS15255

3. 1-tetradecanoyl-sn-glycerol 3-phosphate O-acyltransferase (n-C12:0), EC 2.3.1.51
   1-dodecanoyl-sn-glycerol 3-phosphate + Dodecanoyl-ACP (n-C12:0ACP) -> Acyl carrier protein + 1,2-didodecanoyl-sn-glycerol 3-phosphate  (cytosol)
   Genes: ECD_RS15040

4. CDP-diacylglycerol synthetase (n-C12:0), EC 2.7.7.41
   CTP + H+ + 1,2-didodecanoyl-sn-glycerol 3-phosphate -> CDP-1,2-didodecanoylglycerol + Diphosphate  (cytosol)
   Genes: ECD_RS00900

5. CDP-Diacylglycerol pyrophostatase (n-C12:0), EC 3.6.1.26
   CDP-1,2-didodecanoylglycerol + H2O -> CMP + 2 H+ + 1,2-didodecanoyl-sn-glycerol 3-phosphate  (cytosol)
   Genes: ECD_RS19940

6. Phosphatidate phosphatase (n-C12:0)
   H2O + 1,2-didodecanoyl-sn-glycerol 3-phosphate -> 1,2-Diacyl-sn-glycerol (didodecanoyl, n-C12:0) + Phosphate  (cytosol)
   Genes: ECD_RS06705

7. Diacylglycerol kinase (n-C12:0)
   1,2-Diacyl-sn-glycerol (didodecanoyl, n-C12:0) + ATP -> ADP + H+ + 1,2-didodecanoyl-sn-glycerol 3-phosphate  (cytosol)
   Genes: ECD_RS20600

8. Phosphatidylglycerol synthase (n-C12:0), EC 2.7.8.5
   CDP-1,2-didodecanoylglycerol + Glycerol 3-phosphate -> CMP + H+ + Phosphatidylglycerophosphate (didodecanoyl, n-C12:0)  (cytosol)
   Genes: ECD_RS09885

9. Phosphatidylglycerol phosphate phosphatase (n-C14:0), EC 3.1.3.27
   H2O + Phosphatidylglycerophosphate (didodecanoyl, n-C12:0) -> Phosphatidylglycerol (didodecanoyl, n-C12:0) + Phosphate  (cytosol)
   Genes: ECD_RS06705 or ECD_RS01920

10. Lysophospholipase L2 (acyltransferase, 2-acyl-glycerophosphoethanolamine, n-C12:0)
   2-Acyl-sn-glycero-3-phosphoethanolamine (n-C12:0) + Phosphatidylglycerol (didodecanoyl, n-C12:0) -> Acyl phosphatidylglycerol (n-C12:0) + Sn-Glycero-3-phosphoethanolamine  (cytosol)
   Genes: ECD_RS19375

11. Glycerophosphodiester phosphodiesterase (Glycerophosphoethanolamine), EC 3.1.4.46, 3.1.4.2
   Sn-Glycero-3-phosphoethanolamine + H2O -> Ethanolamine + Glycerol 3-phosphate + H+  (cytosol)
   Genes: ECD_RS17205

12. Acyl-phosphate:glycerol-3-phosphate acyltransferase (C14:0)
   Glycerol 3-phosphate + Tetradecanoyl-phosphate (n-C14:0) -> 1-tetradecanoyl-sn-glycerol 3-phosphate + H+ + Phosphate  (cytosol)
   Genes: ECD_RS15255

13. 1-tetradecanoyl-sn-glycerol 3-phosphate O-acyltransferase (n-C14:0), EC 2.3.1.51
   1-tetradecanoyl-sn-glycerol 3-phosphate + Myristoyl-ACP (n-C14:0ACP) -> Acyl carrier protein + 1,2-ditetradecanoyl-sn-glycerol 3-phosphate  (cytosol)
   Genes: ECD_RS15040

14. CDP-diacylglycerol synthetase (n-C14:0), EC 2.7.7.41
   CTP + H+ + 1,2-ditetradecanoyl-sn-glycerol 3-phosphate -> CDP-1,2-ditetradecanoylglycerol + Diphosphate  (cytosol)
   Genes: ECD_RS00900

15. CDP-Diacylglycerol pyrophostatase (n-C14:0), EC 3.6.1.26
   CDP-1,2-ditetradecanoylglycerol + H2O -> CMP + 2 H+ + 1,2-ditetradecanoyl-sn-glycerol 3-phosphate  (cytosol)
   Genes: ECD_RS19940

16. Phosphatidate phosphatase (n-C14:0)
   H2O + 1,2-ditetradecanoyl-sn-glycerol 3-phosphate -> 1,2-Diacyl-sn-glycerol (ditetradecanoyl, n-C14:0) + Phosphate  (cytosol)
   Genes: ECD_RS06705

17. Diacylglycerol kinase (n-C14:0)
   1,2-Diacyl-sn-glycerol (ditetradecanoyl, n-C14:0) + ATP -> ADP + H+ + 1,2-ditetradecanoyl-sn-glycerol 3-phosphate  (cytosol)
   Genes: ECD_RS20600

18. Phosphatidylglycerol synthase (n-C14:0)
   CDP-1,2-ditetradecanoylglycerol + Glycerol 3-phosphate -> CMP + H+ + Phosphatidylglycerophosphate (ditetradecanoyl, n-C14:0)  (cytosol)
   Genes: ECD_RS09885

19. Phosphatidylglycerol phosphate phosphatase (n-C14:0)
   H2O + Phosphatidylglycerophosphate (ditetradecanoyl, n-C14:0) -> Phosphatidylglycerol (ditetradecanoyl, n-C14:0) + Phosphate  (cytosol)
   Genes: ECD_RS06705 or ECD_RS01920

20. Lysophospholipase L2 (acyltransferase, 2-acyl-glycerophosphoethanolamine, n-C14:0)
   2-Acyl-sn-glycero-3-phosphoethanolamine (n-C14:0) + Phosphatidylglycerol (ditetradecanoyl, n-C14:0) -> Acyl phosphatidylglycerol (n-C14:0) + Sn-Glycero-3-phosphoethanolamine  (cytosol)
   Genes: ECD_RS19375

21. Lysophospholipase L2 (acyltransferase, 2-acyl-glycerophosphoglycerol, n-C14:0)
   2-Acyl-sn-glycero-3-phosphoglycerol (n-C14:0) + Phosphatidylglycerol (ditetradecanoyl, n-C14:0) -> Acyl phosphatidylglycerol (n-C14:0) + Glycerophosphoglycerol  (cytosol)
   Genes: ECD_RS19375

22. Glycerophosphodiester phosphodiesterase (Glycerophosphoglycerol), EC 3.1.4.46
   Glycerophosphoglycerol + H2O -> Glycerol 3-phosphate + Glycerol + H+  (cytosol)
   Genes: ECD_RS17205

23. Acyl-phosphate:glycerol-3-phosphate acyltransferase (C14:1)
   Glycerol 3-phosphate + Tetradecanoyl-phosphate (n-C14:1) -> 1-tetradec-7-enoyl-sn-glycerol 3-phosphate + H+ + Phosphate  (cytosol)
   Genes: ECD_RS15255

24. 1-tetradec-7-enoyl-sn-glycerol 3-phosphate O-acyltransferase (n-C14:1), EC 2.3.1.51
   1-tetradec-7-enoyl-sn-glycerol 3-phosphate + Cis-tetradec-7-enoyl-[acyl-carrier protein] (n-C14:1) -> Acyl carrier protein + 1,2-ditetradec-7-enoyl-sn-glycerol 3-phosphate  (cytosol)
   Genes: ECD_RS15040

25. CDP-diacylglycerol synthetase (n-C14:1), EC 2.7.7.41
   CTP + H+ + 1,2-ditetradec-7-enoyl-sn-glycerol 3-phosphate -> CDP-1,2-ditetradec-7-enoylglycerol + Diphosphate  (cytosol)
   Genes: ECD_RS00900

26. CDP-Diacylglycerol pyrophostatase (n-C14:1), EC 3.6.1.26
   CDP-1,2-ditetradec-7-enoylglycerol + H2O -> CMP + 2 H+ + 1,2-ditetradec-7-enoyl-sn-glycerol 3-phosphate  (cytosol)
   Genes: ECD_RS19940

27. Phosphatidate phosphatase (n-C14:1)
   H2O + 1,2-ditetradec-7-enoyl-sn-glycerol 3-phosphate -> 1,2-Diacyl-sn-glycerol (ditetradec-7-enoyl, n-C14:1) + Phosphate  (cytosol)
   Genes: ECD_RS06705

28. Diacylglycerol kinase (n-C14:1)
   1,2-Diacyl-sn-glycerol (ditetradec-7-enoyl, n-C14:1) + ATP -> ADP + H+ + 1,2-ditetradec-7-enoyl-sn-glycerol 3-phosphate  (cytosol)
   Genes: ECD_RS20600

29. Phosphatidylglycerol synthase (n-C14:1)
   CDP-1,2-ditetradec-7-enoylglycerol + Glycerol 3-phosphate -> CMP + H+ + Phosphatidylglycerophosphate (ditetradec-7-enoyl, n-C14:1)  (cytosol)
   Genes: ECD_RS09885

30. Phosphatidylglycerol phosphate phosphatase (n-C14:1)
   H2O + Phosphatidylglycerophosphate (ditetradec-7-enoyl, n-C14:1) -> Phosphatidylglycerol (ditetradec-7-enoyl, n-C14:1) + Phosphate  (cytosol)
   Genes: ECD_RS06705 or ECD_RS01920

31. Lysophospholipase L2 (acyltransferase, 2-acyl-glycerophosphoethanolamine, n-C14:1)
   2-Acyl-sn-glycero-3-phosphoethanolamine (n-C14:1) + Phosphatidylglycerol (ditetradec-7-enoyl, n-C14:1) -> Acyl phosphatidylglycerol (n-C14:1) + Sn-Glycero-3-phosphoethanolamine  (cytosol)
   Genes: ECD_RS19375

32. Lysophospholipase L2 (acyltransferase, 2-acyl-glycerophosphoglycerol, n-C14:1)
   2-Acyl-sn-glycero-3-phosphoglycerol (n-C14:1) + Phosphatidylglycerol (ditetradec-7-enoyl, n-C14:1) -> Acyl phosphatidylglycerol (n-C14:1) + Glycerophosphoglycerol  (cytosol)
   Genes: ECD_RS19375

33. Phosphatidylserine syntase (n-C14:1)
   CDP-1,2-ditetradec-7-enoylglycerol + L-Serine -> CMP + H+ + Phosphatidylserine (ditetradec-7-enoyl, n-C14:1)  (cytosol)
   Genes: pssA [ECD_RS12905]

34. Phosphatidylserine decarboxylase (n-C14:1)
   H+ + Phosphatidylserine (ditetradec-7-enoyl, n-C14:1) -> CO2 + Phosphatidylethanolamine (ditetradec-7-enoyl, n-C14:1)  (cytosol)
   Genes: ECD_RS21220

35. Acyl-phosphate:glycerol-3-phosphate acyltransferase (C16:0)
   Glycerol 3-phosphate + Hexadecanoyl-phosphate (n-C16:0) -> 1-hexadecanoyl-sn-glycerol 3-phosphate + H+ + Phosphate  (cytosol)
   Genes: ECD_RS15255

36. 1-hexadecanoyl-sn-glycerol 3-phosphate O-acyltransferase (n-C16:0), EC 2.3.1.51
   1-hexadecanoyl-sn-glycerol 3-phosphate + Palmitoyl-ACP (n-C16:0ACP) -> Acyl carrier protein + 1,2-dihexadecanoyl-sn-glycerol 3-phosphate  (cytosol)
   Genes: ECD_RS15040

37. CDP-diacylglycerol synthetase (n-C16:0), EC 2.7.7.41
   CTP + H+ + 1,2-dihexadecanoyl-sn-glycerol 3-phosphate -> CDP-1,2-dihexadecanoylglycerol + Diphosphate  (cytosol)
   Genes: ECD_RS00900

38. CDP-Diacylglycerol pyrophostatase (n-C16:0), EC 3.6.1.26
   CDP-1,2-dihexadecanoylglycerol + H2O -> CMP + 2 H+ + 1,2-dihexadecanoyl-sn-glycerol 3-phosphate  (cytosol)
   Genes: ECD_RS19940

39. Phosphatidate phosphatase (n-C16:0), EC 3.1.3.4
   H2O + 1,2-dihexadecanoyl-sn-glycerol 3-phosphate -> 1,2-Diacyl-sn-glycerol (dihexadecanoyl, n-C16:0) + Phosphate  (cytosol)
   Genes: ECD_RS06705

40. Diacylglycerol kinase (n-C16:0), EC 2.7.1.107
   1,2-Diacyl-sn-glycerol (dihexadecanoyl, n-C16:0) + ATP -> ADP + H+ + 1,2-dihexadecanoyl-sn-glycerol 3-phosphate  (cytosol)
   Genes: ECD_RS20600

41. Phosphatidylglycerol synthase (n-C16:0), EC 2.7.8.5
   CDP-1,2-dihexadecanoylglycerol + Glycerol 3-phosphate -> CMP + H+ + Phosphatidylglycerophosphate (dihexadecanoyl, n-C16:0)  (cytosol)
   Genes: ECD_RS09885

42. Phosphatidylglycerol phosphate phosphatase (n-C16:0), EC 3.1.3.27
   H2O + Phosphatidylglycerophosphate (dihexadecanoyl, n-C16:0) -> Phosphatidylglycerol (dihexadecanoyl, n-C16:0) + Phosphate  (cytosol)
   Genes: ECD_RS01920 or ECD_RS06705

43. Lysophospholipase L2 (acyltransferase, 2-acyl-glycerophosphoethanolamine, n-C16:0)
   2-Acyl-sn-glycero-3-phosphoethanolamine (n-C16:0) + Phosphatidylglycerol (dihexadecanoyl, n-C16:0) -> Acyl phosphatidylglycerol (n-C16:0) + Sn-Glycero-3-phosphoethanolamine  (cytosol)
   Genes: ECD_RS19375

44. Lysophospholipase L2 (acyltransferase, 2-acyl-glycerophosphoglycerol, n-C16:0)
   2-Acyl-sn-glycero-3-phosphoglycerol (n-C16:0) + Phosphatidylglycerol (dihexadecanoyl, n-C16:0) -> Acyl phosphatidylglycerol (n-C16:0) + Glycerophosphoglycerol  (cytosol)
   Genes: ECD_RS19375

45. Phosphatidylserine syntase (n-C16:0), EC 2.7.8.8
   CDP-1,2-dihexadecanoylglycerol + L-Serine -> CMP + H+ + Phosphatidylserine (dihexadecanoyl, n-C16:0)  (cytosol)
   Genes: pssA [ECD_RS12905]

46. Phosphatidylserine decarboxylase (n-C16:0), EC 4.1.1.65
   H+ + Phosphatidylserine (dihexadecanoyl, n-C16:0) -> CO2 + Phosphatidylethanolamine (dihexadecanoyl, n-C16:0)  (cytosol)
   Genes: ECD_RS21220

47. Acyl-phosphate:glycerol-3-phosphate acyltransferase (C16:1)
   Glycerol 3-phosphate + Hexadecanoyl-phosphate (n-C16:1) -> 1-hexadec-9-enoyl-sn-glycerol 3-phosphate + H+ + Phosphate  (cytosol)
   Genes: ECD_RS15255

48. 1-hexadec-7-enoyl-sn-glycerol 3-phosphate O-acyltransferase (n-C16:1), EC 2.3.1.51
   1-hexadec-9-enoyl-sn-glycerol 3-phosphate + Cis-hexadec-9-enoyl-[acyl-carrier protein] (n-C16:1) -> Acyl carrier protein + 1,2-dihexadec-9-enoyl-sn-glycerol 3-phosphate  (cytosol)
   Genes: ECD_RS15040

49. CDP-diacylglycerol synthetase (n-C16:1), EC 2.7.7.41
   CTP + H+ + 1,2-dihexadec-9-enoyl-sn-glycerol 3-phosphate -> CDP-1,2-dihexadec-9-enoylglycerol + Diphosphate  (cytosol)
   Genes: ECD_RS00900

50. CDP-Diacylglycerol pyrophostatase (n-C16:1), EC 3.6.1.26
   CDP-1,2-dihexadec-9-enoylglycerol + H2O -> CMP + 2 H+ + 1,2-dihexadec-9-enoyl-sn-glycerol 3-phosphate  (cytosol)
   Genes: ECD_RS19940

51. Phosphatidate phosphatase (n-C16:1)
   H2O + 1,2-dihexadec-9-enoyl-sn-glycerol 3-phosphate -> 1,2-Diacyl-sn-glycerol (dihexadec-9-enoyl, n-C16:1) + Phosphate  (cytosol)
   Genes: ECD_RS06705

52. Diacylglycerol kinase (n-C16:1)
   1,2-Diacyl-sn-glycerol (dihexadec-9-enoyl, n-C16:1) + ATP -> ADP + H+ + 1,2-dihexadec-9-enoyl-sn-glycerol 3-phosphate  (cytosol)
   Genes: ECD_RS20600

53. Phosphatidylglycerol synthase (n-C16:1), EC 2.7.8.5
   CDP-1,2-dihexadec-9-enoylglycerol + Glycerol 3-phosphate -> CMP + H+ + Phosphatidylglycerophosphate (dihexadec-9-enoyl, n-C16:1)  (cytosol)
   Genes: ECD_RS09885

54. Phosphatidylglycerol phosphate phosphatase (n-C16:1), EC 3.1.3.27
   H2O + Phosphatidylglycerophosphate (dihexadec-9-enoyl, n-C16:1) -> Phosphatidylglycerol (dihexadec-9-enoyl, n-C16:1) + Phosphate  (cytosol)
   Genes: ECD_RS06705 or ECD_RS01920

55. Cyclopropane fatty acid synthase (Phosphatidylglycerol, n-C16:0), EC 2.1.1.79
   2 S-Adenosyl-L-methionine + Phosphatidylglycerol (dihexadec-9-enoyl, n-C16:1) -> 2 S-Adenosyl-L-homocysteine + Cyclopropane phosphatidylglycerol (dihexadec-9,10-cyclo-anoyl, n-C16:0 cyclo) + 2 H+  (cytosol)
   Genes: ECD_RS08560

56. Lysophospholipase L2 (acyltransferase, 2-acyl-glycerophosphoethanolamine, n-C16:1)
   2-Acyl-sn-glycero-3-phosphoethanolamine (n-C16:1) + Phosphatidylglycerol (dihexadec-9-enoyl, n-C16:1) -> Acyl phosphatidylglycerol (n-C16:1) + Sn-Glycero-3-phosphoethanolamine  (cytosol)
   Genes: ECD_RS19375

57. Lysophospholipase L2 (acyltransferase, 2-acyl-glycerophosphoglycerol, n-C16:1)
   2-Acyl-sn-glycero-3-phosphoglycerol (n-C16:1) + Phosphatidylglycerol (dihexadec-9-enoyl, n-C16:1) -> Acyl phosphatidylglycerol (n-C16:1) + Glycerophosphoglycerol  (cytosol)
   Genes: ECD_RS19375

58. Phosphatidylserine syntase (n-C16:1), EC 2.7.8.8
   CDP-1,2-dihexadec-9-enoylglycerol + L-Serine -> CMP + H+ + Phosphatidylserine (dihexadec-9-enoyl, n-C16:1)  (cytosol)
   Genes: pssA [ECD_RS12905]

59. Phosphatidylserine decarboxylase (n-C16:1), EC 4.1.1.65
   H+ + Phosphatidylserine (dihexadec-9-enoyl, n-C16:1) -> CO2 + Phosphatidylethanolamine (dihexadec-9enoyl, n-C16:1)  (cytosol)
   Genes: ECD_RS21220

60. Cyclopropane fatty acid synthase (Phosphatidylethanolamine, n-C16:0), EC 2.1.1.79
   2 S-Adenosyl-L-methionine + Phosphatidylethanolamine (dihexadec-9enoyl, n-C16:1) -> 2 S-Adenosyl-L-homocysteine + Cyclopropane phosphatidylethanolamine (dihexadec-9,10-cyclo-anoyl, n-C16:0 cyclo) + 2 H+  (cytosol)
   Genes: ECD_RS08560

61. Acyl-phosphate:glycerol-3-phosphate acyltransferase (C18:0)
   Glycerol 3-phosphate + Octadecanoyl-phosphate (n-C18:0) -> 1-octadecanoyl-sn-glycerol 3-phosphate + H+ + Phosphate  (cytosol)
   Genes: ECD_RS15255

62. 1-octadecanoyl-sn-glycerol 3-phosphate O-acyltransferase (n-C18:0), EC 2.3.1.51
   1-octadecanoyl-sn-glycerol 3-phosphate + Octadecanoyl-ACP (n-C18:0ACP) -> Acyl carrier protein + 1,2-dioctadecanoyl-sn-glycerol 3-phosphate  (cytosol)
   Genes: ECD_RS15040

63. CDP-diacylglycerol synthetase (n-C18:0), EC 2.7.7.41
   CTP + H+ + 1,2-dioctadecanoyl-sn-glycerol 3-phosphate -> CDP-1,2-dioctadecanoylglycerol + Diphosphate  (cytosol)
   Genes: ECD_RS00900

64. CDP-Diacylglycerol pyrophostatase (n-C18:0), EC 3.6.1.26
   CDP-1,2-dioctadecanoylglycerol + H2O -> CMP + 2 H+ + 1,2-dioctadecanoyl-sn-glycerol 3-phosphate  (cytosol)
   Genes: ECD_RS19940

65. Phosphatidate phosphatase (n-C18:0)
   H2O + 1,2-dioctadecanoyl-sn-glycerol 3-phosphate -> 1,2-Diacyl-sn-glycerol (dioctadecanoyl, n-C18:0) + Phosphate  (cytosol)
   Genes: ECD_RS06705

66. Diacylglycerol kinase (n-C18:0)
   1,2-Diacyl-sn-glycerol (dioctadecanoyl, n-C18:0) + ATP -> ADP + H+ + 1,2-dioctadecanoyl-sn-glycerol 3-phosphate  (cytosol)
   Genes: ECD_RS20600

67. Phosphatidylglycerol synthase (n-C18:0), EC 2.7.8.5
   CDP-1,2-dioctadecanoylglycerol + Glycerol 3-phosphate -> CMP + H+ + Phosphatidylglycerophosphate (dioctadecanoyl, n-C18:0)  (cytosol)
   Genes: ECD_RS09885

68. Phosphatidylglycerol phosphate phosphatase (n-C18:0), EC 3.1.3.27
   H2O + Phosphatidylglycerophosphate (dioctadecanoyl, n-C18:0) -> Phosphatidylglycerol (dioctadecanoyl, n-C18:0) + Phosphate  (cytosol)
   Genes: ECD_RS01920 or ECD_RS06705

69. Lysophospholipase L2 (acyltransferase, 2-acyl-glycerophosphoethanolamine, n-C18:0)
   2-Acyl-sn-glycero-3-phosphoethanolamine (n-C18:0) + Phosphatidylglycerol (dioctadecanoyl, n-C18:0) -> Acyl phosphatidylglycerol (n-C18:0) + Sn-Glycero-3-phosphoethanolamine  (cytosol)
   Genes: ECD_RS19375

70. Lysophospholipase L2 (acyltransferase, 2-acyl-glycerophosphoglycerol, n-C18:0)
   2-Acyl-sn-glycero-3-phosphoglycerol (n-C18:0) + Phosphatidylglycerol (dioctadecanoyl, n-C18:0) -> Acyl phosphatidylglycerol (n-C18:0) + Glycerophosphoglycerol  (cytosol)
   Genes: ECD_RS19375

71. Phosphatidylserine syntase (n-C18:0), EC 2.7.8.8
   CDP-1,2-dioctadecanoylglycerol + L-Serine -> CMP + H+ + Phosphatidylserine (dioctadecanoyl, n-C18:0)  (cytosol)
   Genes: pssA [ECD_RS12905]

72. Phosphatidylserine decarboxylase (n-C18:0), EC 4.1.1.65
   H+ + Phosphatidylserine (dioctadecanoyl, n-C18:0) -> CO2 + Phosphatidylethanolamine (dioctadecanoyl, n-C18:0)  (cytosol)
   Genes: ECD_RS21220

73. Acyl-phosphate:glycerol-3-phosphate acyltransferase (C18:1)
   Glycerol 3-phosphate + Octadecanoyl-phosphate (n-C18:1) -> 1-octadec-11-enoyl-sn-glycerol 3-phosphate + H+ + Phosphate  (cytosol)
   Genes: ECD_RS15255

74. 1-octadec-7-enoyl-sn-glycerol 3-phosphate O-acyltransferase (n-C18:1), EC 2.3.1.51
   1-octadec-11-enoyl-sn-glycerol 3-phosphate + Cis-octadec-11-enoyl-[acyl-carrier protein] (n-C18:1) -> Acyl carrier protein + 1,2-dioctadec-11-enoyl-sn-glycerol 3-phosphate  (cytosol)
   Genes: ECD_RS15040

75. CDP-diacylglycerol synthetase (n-C18:1), EC 2.7.7.41
   CTP + H+ + 1,2-dioctadec-11-enoyl-sn-glycerol 3-phosphate -> CDP-1,2-dioctadec-11-enoylglycerol + Diphosphate  (cytosol)
   Genes: ECD_RS00900

76. CDP-Diacylglycerol pyrophostatase (n-C18:1), EC 3.6.1.26
   CDP-1,2-dioctadec-11-enoylglycerol + H2O -> CMP + 2 H+ + 1,2-dioctadec-11-enoyl-sn-glycerol 3-phosphate  (cytosol)
   Genes: ECD_RS19940

77. Phosphatidate phosphatase (n-C18:1)
   H2O + 1,2-dioctadec-11-enoyl-sn-glycerol 3-phosphate -> 1,2-Diacyl-sn-glycerol (dioctadec-11-enoyl, n-C18:1) + Phosphate  (cytosol)
   Genes: ECD_RS06705

78. Diacylglycerol kinase (n-C18:1)
   1,2-Diacyl-sn-glycerol (dioctadec-11-enoyl, n-C18:1) + ATP -> ADP + H+ + 1,2-dioctadec-11-enoyl-sn-glycerol 3-phosphate  (cytosol)
   Genes: ECD_RS20600

79. Phosphatidylglycerol synthase (n-C18:1), EC 2.7.8.5
   CDP-1,2-dioctadec-11-enoylglycerol + Glycerol 3-phosphate -> CMP + H+ + Phosphatidylglycerophosphate (dioctadec-11-enoyl, n-C18:1)  (cytosol)
   Genes: ECD_RS09885

80. Phosphatidylglycerol phosphate phosphatase (n-C18:1), EC 3.1.3.27
   H2O + Phosphatidylglycerophosphate (dioctadec-11-enoyl, n-C18:1) -> Phosphatidylglycerol (dioctadec-11-enoyl, n-C18:1) + Phosphate  (cytosol)
   Genes: ECD_RS06705 or ECD_RS01920

81. Cyclopropane fatty acid synthase (Phosphatidylglycerol, n-C18:0), EC 2.1.1.79
   2 S-Adenosyl-L-methionine + Phosphatidylglycerol (dioctadec-11-enoyl, n-C18:1) -> 2 S-Adenosyl-L-homocysteine + Cyclopropane phosphatidylglycerol (dioctadec-11,12-cyclo-anoyl, n-C18:0 cyclo) + 2 H+  (cytosol)
   Genes: ECD_RS08560

82. Lysophospholipase L2 (acyltransferase, 2-acyl-glycerophosphoethanolamine, n-C18:1)
   2-Acyl-sn-glycero-3-phosphoethanolamine (n-C18:1) + Phosphatidylglycerol (dioctadec-11-enoyl, n-C18:1) -> Acyl phosphatidylglycerol (n-C18:1) + Sn-Glycero-3-phosphoethanolamine  (cytosol)
   Genes: ECD_RS19375

83. Lysophospholipase L2 (acyltransferase, 2-acyl-glycerophosphoglycerol, n-C18:1)
   2-Acyl-sn-glycero-3-phosphoglycerol (n-C18:1) + Phosphatidylglycerol (dioctadec-11-enoyl, n-C18:1) -> Acyl phosphatidylglycerol (n-C18:1) + Glycerophosphoglycerol  (cytosol)
   Genes: ECD_RS19375

84. Phosphatidylserine syntase (n-C18:1), EC 2.7.8.8
   CDP-1,2-dioctadec-11-enoylglycerol + L-Serine -> CMP + H+ + Phosphatidylserine (dioctadec-11-enoyl, n-C18:1)  (cytosol)
   Genes: pssA [ECD_RS12905]

85. Phosphatidylserine decarboxylase (n-C18:1), EC 4.1.1.65
   H+ + Phosphatidylserine (dioctadec-11-enoyl, n-C18:1) -> CO2 + Phosphatidylethanolamine (dioctadec-11-enoyl, n-C18:1)  (cytosol)
   Genes: ECD_RS21220

86. Cyclopropane fatty acid synthase (Phosphatidylethanolamine, n-C18:0), EC 2.1.1.79
   2 S-Adenosyl-L-methionine + Phosphatidylethanolamine (dioctadec-11-enoyl, n-C18:1) -> 2 S-Adenosyl-L-homocysteine + Cyclopropane phosphatidylethanolamine (dioctadec-11,12-cyclo-anoyl, n-C18:0 cyclo) + 2 H+  (cytosol)
   Genes: ECD_RS08560

87. Glycerol-3-phosphate acyltransferase (C12:0), EC 2.3.1.15
   Dodecanoyl-ACP (n-C12:0ACP) + Glycerol 3-phosphate -> 1-dodecanoyl-sn-glycerol 3-phosphate + Acyl carrier protein  (cytosol)
   Genes: ECD_RS05810 and ECD_RS20595

88. Glycerol-3-phosphate acyltransferase (C14:0), EC 2.3.1.15
   Glycerol 3-phosphate + Myristoyl-ACP (n-C14:0ACP) -> 1-tetradecanoyl-sn-glycerol 3-phosphate + Acyl carrier protein  (cytosol)
   Genes: ECD_RS05810 and ECD_RS20595

89. Glycerol-3-phosphate acyltransferase (C14:1), EC 2.3.1.15
   Glycerol 3-phosphate + Cis-tetradec-7-enoyl-[acyl-carrier protein] (n-C14:1) -> 1-tetradec-7-enoyl-sn-glycerol 3-phosphate + Acyl carrier protein  (cytosol)
   Genes: ECD_RS05810 and ECD_RS20595

90. Glycerol-3-phosphate acyltransferase (C16:0), EC 2.3.1.15
   Glycerol 3-phosphate + Palmitoyl-ACP (n-C16:0ACP) -> 1-hexadecanoyl-sn-glycerol 3-phosphate + Acyl carrier protein  (cytosol)
   Genes: ECD_RS05810 and ECD_RS20595

91. Glycerol-3-phosphate acyltransferase (C16:1), EC 2.3.1.15
   Glycerol 3-phosphate + Cis-hexadec-9-enoyl-[acyl-carrier protein] (n-C16:1) -> 1-hexadec-9-enoyl-sn-glycerol 3-phosphate + Acyl carrier protein  (cytosol)
   Genes: ECD_RS05810 and ECD_RS20595

92. Glycerol-3-phosphate acyltransferase (C18:0), EC 2.3.1.15
   Glycerol 3-phosphate + Octadecanoyl-ACP (n-C18:0ACP) -> 1-octadecanoyl-sn-glycerol 3-phosphate + Acyl carrier protein  (cytosol)
   Genes: ECD_RS05810 and ECD_RS20595

93. Glycerol-3-phosphate acyltransferase (C18:1), EC 2.3.1.15
   Glycerol 3-phosphate + Cis-octadec-11-enoyl-[acyl-carrier protein] (n-C18:1) -> 1-octadec-11-enoyl-sn-glycerol 3-phosphate + Acyl carrier protein  (cytosol)
   Genes: ECD_RS05810 and ECD_RS20595

94. Phosphatidylserine syntase (n-C14:0)
   CDP-1,2-ditetradecanoylglycerol + L-Serine -> CMP + H+ + Phosphatidylserine (ditetradecanoyl, n-C14:0)  (cytosol)
   Genes: pssA [ECD_RS12905]

95. Phosphatidylserine decarboxylase (n-C14:0)
   H+ + Phosphatidylserine (ditetradecanoyl, n-C14:0) -> CO2 + Phosphatidylethanolamine (ditetradecanoyl, n-C14:0)  (cytosol)
   Genes: ECD_RS21220

96. Lysophospholipase L2 (acyltransferase, 2-acyl-glycerophosphoglycerol, n-C12:0)
   2-Acyl-sn-glycero-3-phosphoglycerol (n-C12:0) + Phosphatidylglycerol (didodecanoyl, n-C12:0) -> Acyl phosphatidylglycerol (n-C12:0) + Glycerophosphoglycerol  (cytosol)
   Genes: ECD_RS19375

97. Phosphatidylserine syntase (n-C12:0), EC 2.7.8.8
   CDP-1,2-didodecanoylglycerol + L-Serine -> CMP + H+ + Phosphatidylserine (didodecanoyl, n-C12:0)  (cytosol)
   Genes: pssA [ECD_RS12905]

98. Phosphatidylserine decarboxylase (n-C12:0), EC 4.1.1.65
   H+ + Phosphatidylserine (didodecanoyl, n-C12:0) -> CO2 + Phosphatidylethanolamine (didodecanoyl, n-C12:0)  (cytosol)
   Genes: ECD_RS21220

99. Acylphosphatase (C12:0)
   Dodecanoly-phosphate (n-C12:0) + H2O -> Dodecanoate (n-C12:0) + 2 H+ + Phosphate  (cytosol)
   Genes: ECD_RS05160

100. 2-acyl-glycerophospho-ethanolamine acyltransferase (n-C12:0)
   2-Acyl-sn-glycero-3-phosphoethanolamine (n-C12:0) + ATP + Dodecanoate (n-C12:0) -> AMP + Phosphatidylethanolamine (didodecanoyl, n-C12:0) + Diphosphate  (cytosol)
   Genes: ECD_RS14015

101. 2-acyl-glycerophospho-glycerol acyltransferase (n-C12:0)
   2-Acyl-sn-glycero-3-phosphoglycerol (n-C12:0) + ATP + Dodecanoate (n-C12:0) -> AMP + Phosphatidylglycerol (didodecanoyl, n-C12:0) + Diphosphate  (cytosol)
   Genes: ECD_RS14015

102. Acyl-(acyl carrier protein):phosphate acyltransferase (C14:0)
   H+ + Myristoyl-ACP (n-C14:0ACP) + Phosphate -> Acyl carrier protein + Tetradecanoyl-phosphate (n-C14:0)  (cytosol)
   Genes: ECD_RS05810 and ECD_RS05790

103. Acylphosphatase (C14:0)
   H2O + Tetradecanoyl-phosphate (n-C14:0) -> 2 H+ + Phosphate + Tetradecanoate (n-C14:0)  (cytosol)
   Genes: ECD_RS05160

104. 2-acyl-glycerophospho-ethanolamine acyltransferase (n-C14:0)
   2-Acyl-sn-glycero-3-phosphoethanolamine (n-C14:0) + ATP + Tetradecanoate (n-C14:0) -> AMP + Phosphatidylethanolamine (ditetradecanoyl, n-C14:0) + Diphosphate  (cytosol)
   Genes: ECD_RS14015

105. 2-acyl-glycerophospho-glycerol acyltransferase (n-C14:0)
   2-Acyl-sn-glycero-3-phosphoglycerol (n-C14:0) + ATP + Tetradecanoate (n-C14:0) -> AMP + Phosphatidylglycerol (ditetradecanoyl, n-C14:0) + Diphosphate  (cytosol)
   Genes: ECD_RS14015

106. Acyl-(acyl carrier protein):phosphate acyltransferase (C14:1)
   H+ + Phosphate + Cis-tetradec-7-enoyl-[acyl-carrier protein] (n-C14:1) -> Acyl carrier protein + Tetradecanoyl-phosphate (n-C14:1)  (cytosol)
   Genes: ECD_RS05810 and ECD_RS05790

107. Acylphosphatase (C14:1)
   H2O + Tetradecanoyl-phosphate (n-C14:1) -> 2 H+ + Phosphate + Tetradecenoate (n-C14:1)  (cytosol)
   Genes: ECD_RS05160

108. 2-acyl-glycerophospho-ethanolamine acyltransferase (n-C14:1)
   2-Acyl-sn-glycero-3-phosphoethanolamine (n-C14:1) + ATP + Tetradecenoate (n-C14:1) -> AMP + Phosphatidylethanolamine (ditetradec-7-enoyl, n-C14:1) + Diphosphate  (cytosol)
   Genes: ECD_RS14015

109. 2-acyl-glycerophospho-glycerol acyltransferase (n-C14:1)
   2-Acyl-sn-glycero-3-phosphoglycerol (n-C14:1) + ATP + Tetradecenoate (n-C14:1) -> AMP + Phosphatidylglycerol (ditetradec-7-enoyl, n-C14:1) + Diphosphate  (cytosol)
   Genes: ECD_RS14015

110. Acyl-(acyl carrier protein):phosphate acyltransferase (C16:0)
   H+ + Palmitoyl-ACP (n-C16:0ACP) + Phosphate -> Acyl carrier protein + Hexadecanoyl-phosphate (n-C16:0)  (cytosol)
   Genes: ECD_RS05810 and ECD_RS05790

111. Acylphosphatase (C16:0)
   H2O + Hexadecanoyl-phosphate (n-C16:0) -> 2 H+ + Hexadecanoate (n-C16:0) + Phosphate  (cytosol)
   Genes: ECD_RS05160

112. 2-acyl-glycerophospho-ethanolamine acyltransferase (n-C16:0), EC 2.3.1.40
   2-Acyl-sn-glycero-3-phosphoethanolamine (n-C16:0) + ATP + Hexadecanoate (n-C16:0) -> AMP + Phosphatidylethanolamine (dihexadecanoyl, n-C16:0) + Diphosphate  (cytosol)
   Genes: ECD_RS14015

113. 2-acyl-glycerophospho-glycerol acyltransferase (n-C16:0)
   2-Acyl-sn-glycero-3-phosphoglycerol (n-C16:0) + ATP + Hexadecanoate (n-C16:0) -> AMP + Phosphatidylglycerol (dihexadecanoyl, n-C16:0) + Diphosphate  (cytosol)
   Genes: ECD_RS14015

114. Acyl-(acyl carrier protein):phosphate acyltransferase (C16:1)
   H+ + Cis-hexadec-9-enoyl-[acyl-carrier protein] (n-C16:1) + Phosphate -> Acyl carrier protein + Hexadecanoyl-phosphate (n-C16:1)  (cytosol)
   Genes: ECD_RS05810 and ECD_RS05790

115. Acylphosphatase (C16:1)
   H2O + Hexadecanoyl-phosphate (n-C16:1) -> 2 H+ + Hexadecenoate (n-C16:1) + Phosphate  (cytosol)
   Genes: ECD_RS05160

116. 2-acyl-glycerophospho-ethanolamine acyltransferase (n-C16:1)
   2-Acyl-sn-glycero-3-phosphoethanolamine (n-C16:1) + ATP + Hexadecenoate (n-C16:1) -> AMP + Phosphatidylethanolamine (dihexadec-9enoyl, n-C16:1) + Diphosphate  (cytosol)
   Genes: ECD_RS14015

117. 2-acyl-glycerophospho-glycerol acyltransferase (n-C16:1)
   2-Acyl-sn-glycero-3-phosphoglycerol (n-C16:1) + ATP + Hexadecenoate (n-C16:1) -> AMP + Phosphatidylglycerol (dihexadec-9-enoyl, n-C16:1) + Diphosphate  (cytosol)
   Genes: ECD_RS14015

118. Aldose reductase (acetol)
   Acetol cytosol + H+ + Nicotinamide adenine dinucleotide - reduced -> (R)-Propane-1,2-diol + Nicotinamide adenine dinucleotide  (cytosol)
   Genes: gldA [ECD_RS20090]

119. Apolipoprotein N-acyltransferase (phosphatidylethanolamine, periplasm)
   Applipoprotein + Phosphatidylethanolamine (dihexadecanoyl, n-C16:0) -> 2-Acyl-sn-glycero-3-phosphoethanolamine (n-C16:0) + Lipoprotein  (periplasm)
   Genes: ECD_RS03165 and ECD_RS08640

120. Glycerophosphodiester phosphodiesterase (Glycerophosphocholine), EC 3.1.4.46, 3.1.4.2
   Sn-Glycero-3-phosphocholine + H2O -> Choline + Glycerol 3-phosphate + H+  (cytosol)
   Genes: ECD_RS17205

121. Glycerophosphodiester phosphodiesterase (Glycerophosphoserine), EC 3.1.4.46
   Glycerophosphoserine + H2O -> Glycerol 3-phosphate + H+ + L-Serine  (cytosol)
   Genes: ECD_RS17205

122. Glycerophosphodiester phosphodiesterase (Glycerophosphoinositol), EC 3.1.4.44
   Sn-Glycero-3-phospho-1-inositol + H2O -> Glycerol 3-phosphate + H+ + Myo-Inositol  (cytosol)
   Genes: ECD_RS17205

123. Glycerophosphodiester phosphodiesterase (Glycerophosphoinositol), EC 3.1.4.44
   Sn-Glycero-3-phospho-1-inositol + H2O -> Glycerol 3-phosphate + H+ + Myo-Inositol  (periplasm)
   Genes: ECD_RS11235

124. Glycerophosphodiester phosphodiesterase (Glycerophosphocholine), EC 3.1.4.46, 3.1.4.2
   Sn-Glycero-3-phosphocholine + H2O -> Choline + Glycerol 3-phosphate + H+  (periplasm)
   Genes: ECD_RS11235

125. Glycerophosphodiester phosphodiesterase (Glycerophosphoserine), EC 3.1.4.46
   Glycerophosphoserine + H2O -> Glycerol 3-phosphate + H+ + L-Serine  (periplasm)
   Genes: ECD_RS11235